Organism: Treponema denticola (strain ATCC 35405 / DSM 14222 / CIP 103919 / JCM 8153 / KCTC 15104)

Sub-pathway: (S)-lactate from pyruvate
Step 1 of 1: L-lactate dehydrogenase, gene ldh (TDE_0351), UniProt P62056, EC 1.1.1.27
  (S)-lactate + NAD(+) = pyruvate + NADH + H(+) [RHEA:23444]
  Regulation: Allosterically activated by fructose 1,6-bisphosphate (FBP).
  Location: Cytoplasm
  Function: Catalyzes the conversion of lactate to pyruvate.
  Evidence for the pathway: by sequence model

Pathway: pyruvate fermentation to lactate (fermentation) in Treponema denticola (strain ATCC 35405 / DSM 14222 / CIP 103919 / JCM 8153 / KCTC 15104).
